Signed pathway graph from Reactome. Organism: Homo sapiens.

DNA Polymerase delta tetramer activates or gives rise to (+) Processive complex loaded on telomere:Okazaki fragment complex
LIG1 activates or gives rise to (+) Processive complex loaded on telomere:ligated C-strand Okazaki fragments
Processive complex loaded on telomere activates or gives rise to (+) Processive complex loaded on telomere:Okazaki fragment complex
Processive complex loaded on telomere:nicked DNA from adjacent Okazaki fragments activates or gives rise to (+) Processive complex loaded on telomere:ligated C-strand Okazaki fragments
TTP activates or gives rise to (+) Processive complex loaded on telomere:Okazaki fragment complex
dATP activates or gives rise to (+) Processive complex loaded on telomere:Okazaki fragment complex
dCTP activates or gives rise to (+) Processive complex loaded on telomere:Okazaki fragment complex
dGTP activates or gives rise to (+) Processive complex loaded on telomere:Okazaki fragment complex
Processive complex loaded on telomere:Okazaki fragment complex activates or gives rise to (+) Processive complex loaded on telomere:Okazaki fragment:Flap

Genes (1): LIG1

Pathway: Processive synthesis on the C-strand of the telomere